SATB1: pathway-derived functional interactions
Reactome functional interaction network. Organism: Homo sapiens.

- SATB1 is acted on by [activation, catalysis] CASP6.
- SATB1 is acted on by [catalysis] PIAS1.
- SATB1 is acted on by [expression control] FOXA1.
- SATB1 is functionally linked, without direction, to [shared input] SUMO1, SUMO2, SUMO3, UBE2I.